Organisms with evidence: Manihot esculenta, Linum usitatissimum, Lotus japonicus
Source: PlantCyc 17.0

Reactions in order:
1. L-isoleucine + a reduced [NADPH-hemoprotein reductase] + dioxygen => N-hydroxy-L-isoleucine + an oxidized [NADPH-hemoprotein reductase] + H2O + H+ (EC 1.14.13.117)
   enzyme: isoleucine N-monooxygenase [Manihot esculenta], encoded by CYP79D2, CYP79D1; evidence: PMID 10636899. Note: CYP79D1 and CYP79D2 catalyze the conversion of L-valine and L-isoleucine to the corresponding oximes, the first committed step in linamarin and lotaustralin biosynthesis in cassava. Among the five amino acids used by plants in cyanogenic glucoside biosynthesis, only valine and isoleucine can be metabolized by CYP79D1 and CYP79D2. The enzyme activity towards L-valine is higher than that of L-isoleucine. This correlates well with the higher content of valine-derived linamarin in cassava. D-valine or D-isoleucine is not metabolized by either of the two enzymes.
   enzyme: isoleucine N-monooxygenase [Lotus japonicus], encoded by CYP79D4; evidence: PMID 15122013. Note: CYP79D3 and CYP79D4 catalyze the conversion of L-valine and L-isoleucine to the corresponding oximes, the first committed step in linamarin and lotaustralin biosynthesis in Lotus japonicus. Both enzymes have a higher activity towards L-isoleucine than L-valine. The catalytic efficiency (Kcat/Km) is 6-fold higher with L-isoleucine than with L-valine. This correlates well with the higher content of isoleucine-derived lotaustralin in Lotus janonicus. None of the enzymes metabolize L-tyrosine, L-phenylalanine, L-leucine, L-tryptophan, L-methionine, or L-proline. The CYP79D4 transcripts are exclusively detected in roots. However Lotus japonicus roots do not accumulate detectable cyanogenic glucosides. This reflects the low level transcription of CYP79D4 or low level valine and isoleucine in the roots.
   enzyme: isoleucine N-monooxygenase [Lotus japonicus], encoded by CYP79D3; evidence: PMID 15122013. Note: CYP79D3 and CYP79D4 catalyze the conversion of L-valine and L-isoleucine to the corresponding oximes, the first committed step in linamarin and lotaustralin biosynthesis in Lotus japonicus. Both enzymes have a higher activity towards L-isoleucine than L-valine. The catalytic efficiency (Kcat/Km) is 6-fold higher with L-isoleucine than with L-valine. This correlates well with the higher content of isoleucine-derived lotaustralin in Lotus janonicus. None of the enzymes metabolize L-tyrosine, L-phenylalanine, L-leucine, L-tryptophan, L-methionine, or L-proline. The CYP79D3 transcripts are highest in the apical leaves which correlates well with the CYP79D3 activity and thus indicates that the activity of CYP79D3 is regulated at the transcriptional level.
2. N-hydroxy-L-isoleucine + a reduced [NADPH-hemoprotein reductase] + dioxygen => N,N-dihydroxy-L-isoleucine + an oxidized [NADPH-hemoprotein reductase] + H2O (EC 1.14.13.117)
   enzyme: N-hydroxyisoleucine N-monooxygenase [Manihot esculenta], encoded by CYP79D2, CYP79D1; evidence: PMID 10636899. Note: CYP79D1 and CYP79D2 catalyze the conversion of L-valine and L-isoleucine to the corresponding oximes, the first committed step in linamarin and lotaustralin biosynthesis in cassava. Among the five amino acids used by plants in cyanogenic glucoside biosynthesis, only valine and isoleucine can be metabolized by CYP79D1 and CYP79D2. The enzyme activity towards L-valine is higher than that of L-isoleucine. This correlates well with the higher content of valine-derived linamarin in cassava. D-valine or D-isoleucine is not metabolized by either of the two enzymes.
   enzyme: N-hydroxyisoleucine N-monooxygenase [Lotus japonicus], encoded by CYP79D4; evidence: PMID 15122013. Note: CYP79D3 and CYP79D4 catalyze the conversion of L-valine and L-isoleucine to the corresponding oximes, the first committed step in linamarin and lotaustralin biosynthesis in Lotus japonicus. Both enzymes have a higher activity towards L-isoleucine than L-valine. The catalytic efficiency (Kcat/Km) is 6-fold higher with L-isoleucine than with L-valine. This correlates well with the higher content of isoleucine-derived lotaustralin in Lotus janonicus. None of the enzymes metabolize L-tyrosine, L-phenylalanine, L-leucine, L-tryptophan, L-methionine, or L-proline. The CYP79D4 transcripts are exclusively detected in roots. However Lotus japonicus roots do not accumulate detectable cyanogenic glucosides. This reflects the low level transcription of CYP79D4 or low level valine and isoleucine in the roots.
   enzyme: N-hydroxyisoleucine N-monooxygenase [Lotus japonicus], encoded by CYP79D3; evidence: PMID 15122013. Note: CYP79D3 and CYP79D4 catalyze the conversion of L-valine and L-isoleucine to the corresponding oximes, the first committed step in linamarin and lotaustralin biosynthesis in Lotus japonicus. Both enzymes have a higher activity towards L-isoleucine than L-valine. The catalytic efficiency (Kcat/Km) is 6-fold higher with L-isoleucine than with L-valine. This correlates well with the higher content of isoleucine-derived lotaustralin in Lotus janonicus. None of the enzymes metabolize L-tyrosine, L-phenylalanine, L-leucine, L-tryptophan, L-methionine, or L-proline. The CYP79D3 transcripts are highest in the apical leaves which correlates well with the CYP79D3 activity and thus indicates that the activity of CYP79D3 is regulated at the transcriptional level.
3. H+ + N,N-dihydroxy-L-isoleucine => (1E,2S)-2-methylbutanal oxime + CO2 + H2O
   enzyme: N,N-dihydroxy-L-isoleucine decarboxylase [Manihot esculenta], encoded by CYP79D2, CYP79D1; evidence: PMID 10636899. Note: CYP79D1 and CYP79D2 catalyze the conversion of L-valine and L-isoleucine to the corresponding oximes, the first committed step in linamarin and lotaustralin biosynthesis in cassava. Among the five amino acids used by plants in cyanogenic glucoside biosynthesis, only valine and isoleucine can be metabolized by CYP79D1 and CYP79D2. The enzyme activity towards L-valine is higher than that of L-isoleucine. This correlates well with the higher content of valine-derived linamarin in cassava. D-valine or D-isoleucine is not metabolized by either of the two enzymes.
4. (1E,2S)-2-methylbutanal oxime => (1Z,2S)-2-methylbutanal oxime
   enzyme: 2-methylbutanal oxime cis-trans isomerase [Manihot esculenta], encoded by CYP79D2, CYP79D1; evidence: PMID 10636899. Note: CYP79D1 and CYP79D2 catalyze the conversion of L-valine and L-isoleucine to the corresponding oximes, the first committed step in linamarin and lotaustralin biosynthesis in cassava. Among the five amino acids used by plants in cyanogenic glucoside biosynthesis, only valine and isoleucine can be metabolized by CYP79D1 and CYP79D2. The enzyme activity towards L-valine is higher than that of L-isoleucine. This correlates well with the higher content of valine-derived linamarin in cassava. D-valine or D-isoleucine is not metabolized by either of the two enzymes.
5. (1Z,2S)-2-methylbutanal oxime => (2S)-methylbutanenitrile + H2O (EC 1.14.13.-)
   enzyme: (Z)-2-methylbutanal-oxime dehydratase [Manihot esculenta], encoded by CYP71E7; evidence: PMID 21045121. Note: CYP71E7 is a cytochrome p450 enzyme involved in the formation of two important cyanogenic glucosides, linamarin and lotaustralin in cassava (Manihot esculenta). These cyanogenic compounds are potentially toxic and need to be removed from cassava prior to its consumption by humans. However, careful elimination of these compounds can also reduce the nutritional quality of cassava food products Therefore breeding efforts aimed at reducing the amount of these cyanogenic glucosides in cassava could be beneficial, especially for rural farmers in the Latin America, Africa, and Asia. When expressed in yeast microsomes, CYP71E7 is capable of performing sequential dehydration and C-hydroxylation reactions to convert amino-acid-derived oximes into their respective cyanohydrins. It has the highest rate of turnover (21 +/- 2 min^-1) with the valine-derived oxime, (Z)-2-methylpropanal-oxime, the precursor to linamarin. The level of turnover is somewhat reduced (17 +/- 1 min^-1) for (Z)-2-methylbutanal oxime, the precursor to lotaustralin. These differences in substrate turnover may help to account for the observed ratio of 97:3 ratio of linamarin and lotaustralin in cassava (cited in:) Although they may not be endogenous substrates, CYP71E7 can also act on the oximes derived from phenylalanine and tryptophan, though with substantially lower turnover rates (1.3 +/- 0.2 min^-1 and 8.1 ± 0.3 min^-1, respectively). CYP71E7 has a close paralog (94% amino acid similarity) located nearby in the genome. There is evidence that these paralogs are expressed in the same cell types within the leaf petiole as CYP79D1 and CYP79D2, the two upstream genes in the cyanogenic glucoside biosynthesis pathways.
   enzyme: AT5G25130 [Arabidopsis thaliana], encoded by AT5G25130
6. (2S)-methylbutanenitrile + a reduced [NADPH-hemoprotein reductase] + dioxygen => 2-hydroxy-2-methylbutanenitrile + H2O + an oxidized [NADPH-hemoprotein reductase] (EC 1.14.13.-)
   enzyme: 2-methylbutyronitrile hydroxylase [Manihot esculenta], encoded by CYP71E7; evidence: PMID 21045121. Note: CYP71E7 is a cytochrome p450 enzyme involved in the formation of two important cyanogenic glucosides, linamarin and lotaustralin in cassava (Manihot esculenta). These cyanogenic compounds are potentially toxic and need to be removed from cassava prior to its consumption by humans. However, careful elimination of these compounds can also reduce the nutritional quality of cassava food products Therefore breeding efforts aimed at reducing the amount of these cyanogenic glucosides in cassava could be beneficial, especially for rural farmers in the Latin America, Africa, and Asia. When expressed in yeast microsomes, CYP71E7 is capable of performing sequential dehydration and C-hydroxylation reactions to convert amino-acid-derived oximes into their respective cyanohydrins. It has the highest rate of turnover (21 +/- 2 min^-1) with the valine-derived oxime, (Z)-2-methylpropanal-oxime, the precursor to linamarin. The level of turnover is somewhat reduced (17 +/- 1 min^-1) for (Z)-2-methylbutanal oxime, the precursor to lotaustralin. These differences in substrate turnover may help to account for the observed ratio of 97:3 ratio of linamarin and lotaustralin in cassava (cited in:) Although they may not be endogenous substrates, CYP71E7 can also act on the oximes derived from phenylalanine and tryptophan, though with substantially lower turnover rates (1.3 +/- 0.2 min^-1 and 8.1 ± 0.3 min^-1, respectively). CYP71E7 has a close paralog (94% amino acid similarity) located nearby in the genome. There is evidence that these paralogs are expressed in the same cell types within the leaf petiole as CYP79D1 and CYP79D2, the two upstream genes in the cyanogenic glucoside biosynthesis pathways.
7. 2-hydroxy-2-methylbutanenitrile + UDP-α-D-glucose => H+ + lotaustralin + UDP (EC 2.4.1.63)
   enzyme: UDP-glucose:acetone cyanohydrin β-glucosyltransferase [Linum usitatissimum], gene not recorded
8. L-valine + dioxygen + a reduced [NADPH-hemoprotein reductase] => N-hydroxy-L-valine + an oxidized [NADPH-hemoprotein reductase] + H2O + H+ (EC 1.14.13.118)
   enzyme: valine N-monooxygenase [Manihot esculenta], encoded by CYP79D2, CYP79D1; evidence: PMID 10636899. Note: CYP79D1 and CYP79D2 catalyze the conversion of L-valine and L-isoleucine to the corresponding oximes, the first committed step in linamarin and lotaustralin biosynthesis in cassava. Among the five amino acids used by plants in cyanogenic glucoside biosynthesis, only valine and isoleucine can be metabolized by CYP79D1 and CYP79D2. The enzyme activity towards L-valine is higher than that of L-isoleucine. This correlates well with the higher content of valine-derived linamarin in cassava. D-valine or D-isoleucine is not metabolized by either of the two enzymes.
   enzyme: valine N-monooxygenase [Lotus japonicus], encoded by CYP79D4; evidence: PMID 15122013. Note: CYP79D3 and CYP79D4 catalyze the conversion of L-valine and L-isoleucine to the corresponding oximes, the first committed step in linamarin and lotaustralin biosynthesis in Lotus japonicus. Both enzymes have a higher activity towards L-isoleucine than L-valine. The catalytic efficiency (Kcat/Km) is 6-fold higher with L-isoleucine than with L-valine. This correlates well with the higher content of isoleucine-derived lotaustralin in Lotus janonicus. None of the enzymes metabolize L-tyrosine, L-phenylalanine, L-leucine, L-tryptophan, L-methionine, or L-proline. The CYP79D4 transcripts are exclusively detected in roots. However Lotus japonicus roots do not accumulate detectable cyanogenic glucosides. This reflects the low level transcription of CYP79D4 or low level valine and isoleucine in the roots.
   enzyme: valine N-monooxygenase [Lotus japonicus], encoded by CYP79D3; evidence: PMID 15122013. Note: CYP79D3 and CYP79D4 catalyze the conversion of L-valine and L-isoleucine to the corresponding oximes, the first committed step in linamarin and lotaustralin biosynthesis in Lotus japonicus. Both enzymes have a higher activity towards L-isoleucine than L-valine. The catalytic efficiency (Kcat/Km) is 6-fold higher with L-isoleucine than with L-valine. This correlates well with the higher content of isoleucine-derived lotaustralin in Lotus janonicus. None of the enzymes metabolize L-tyrosine, L-phenylalanine, L-leucine, L-tryptophan, L-methionine, or L-proline. The CYP79D3 transcripts are highest in the apical leaves which correlates well with the CYP79D3 activity and thus indicates that the activity of CYP79D3 is regulated at the transcriptional level.
9. N-hydroxy-L-valine + dioxygen + a reduced [NADPH-hemoprotein reductase] => N,N-dihydroxy-L-valine + an oxidized [NADPH-hemoprotein reductase] + H2O (EC 1.14.13.118)
   enzyme: N-hydroxyvaline N-monooxygenase [Manihot esculenta], encoded by CYP79D2, CYP79D1; evidence: PMID 10636899. Note: CYP79D1 and CYP79D2 catalyze the conversion of L-valine and L-isoleucine to the corresponding oximes, the first committed step in linamarin and lotaustralin biosynthesis in cassava. Among the five amino acids used by plants in cyanogenic glucoside biosynthesis, only valine and isoleucine can be metabolized by CYP79D1 and CYP79D2. The enzyme activity towards L-valine is higher than that of L-isoleucine. This correlates well with the higher content of valine-derived linamarin in cassava. D-valine or D-isoleucine is not metabolized by either of the two enzymes.
   enzyme: N-hydroxyvaline N-monooxygenase [Lotus japonicus], encoded by CYP79D4; evidence: PMID 15122013. Note: CYP79D3 and CYP79D4 catalyze the conversion of L-valine and L-isoleucine to the corresponding oximes, the first committed step in linamarin and lotaustralin biosynthesis in Lotus japonicus. Both enzymes have a higher activity towards L-isoleucine than L-valine. The catalytic efficiency (Kcat/Km) is 6-fold higher with L-isoleucine than with L-valine. This correlates well with the higher content of isoleucine-derived lotaustralin in Lotus janonicus. None of the enzymes metabolize L-tyrosine, L-phenylalanine, L-leucine, L-tryptophan, L-methionine, or L-proline. The CYP79D4 transcripts are exclusively detected in roots. However Lotus japonicus roots do not accumulate detectable cyanogenic glucosides. This reflects the low level transcription of CYP79D4 or low level valine and isoleucine in the roots.
   enzyme: N-hydroxyvaline N-monooxygenase [Lotus japonicus], encoded by CYP79D3; evidence: PMID 15122013. Note: CYP79D3 and CYP79D4 catalyze the conversion of L-valine and L-isoleucine to the corresponding oximes, the first committed step in linamarin and lotaustralin biosynthesis in Lotus japonicus. Both enzymes have a higher activity towards L-isoleucine than L-valine. The catalytic efficiency (Kcat/Km) is 6-fold higher with L-isoleucine than with L-valine. This correlates well with the higher content of isoleucine-derived lotaustralin in Lotus janonicus. None of the enzymes metabolize L-tyrosine, L-phenylalanine, L-leucine, L-tryptophan, L-methionine, or L-proline. The CYP79D3 transcripts are highest in the apical leaves which correlates well with the CYP79D3 activity and thus indicates that the activity of CYP79D3 is regulated at the transcriptional level.
10. H+ + N,N-dihydroxy-L-valine => (E)-2-methylpropanal-oxime + CO2 + H2O
   enzyme: N,N-dihydroxy-L-valine decarboxylase [Manihot esculenta], encoded by CYP79D2, CYP79D1; evidence: PMID 10636899. Note: CYP79D1 and CYP79D2 catalyze the conversion of L-valine and L-isoleucine to the corresponding oximes, the first committed step in linamarin and lotaustralin biosynthesis in cassava. Among the five amino acids used by plants in cyanogenic glucoside biosynthesis, only valine and isoleucine can be metabolized by CYP79D1 and CYP79D2. The enzyme activity towards L-valine is higher than that of L-isoleucine. This correlates well with the higher content of valine-derived linamarin in cassava. D-valine or D-isoleucine is not metabolized by either of the two enzymes.
11. (E)-2-methylpropanal-oxime => (Z)-2-methylpropanal-oxime
   no enzyme is linked to this step in the database
12. (Z)-2-methylpropanal-oxime => 2-methylpropanenitrile + H2O (EC 1.14.13.-)
   enzyme: (Z)-2-methylpropanal-oxime dehydratase [Manihot esculenta], encoded by CYP71E7; evidence: PMID 21045121. Note: CYP71E7 is a cytochrome p450 enzyme involved in the formation of two important cyanogenic glucosides, linamarin and lotaustralin in cassava (Manihot esculenta). These cyanogenic compounds are potentially toxic and need to be removed from cassava prior to its consumption by humans. However, careful elimination of these compounds can also reduce the nutritional quality of cassava food products Therefore breeding efforts aimed at reducing the amount of these cyanogenic glucosides in cassava could be beneficial, especially for rural farmers in the Latin America, Africa, and Asia. When expressed in yeast microsomes, CYP71E7 is capable of performing sequential dehydration and C-hydroxylation reactions to convert amino-acid-derived oximes into their respective cyanohydrins. It has the highest rate of turnover (21 +/- 2 min^-1) with the valine-derived oxime, (Z)-2-methylpropanal-oxime, the precursor to linamarin. The level of turnover is somewhat reduced (17 +/- 1 min^-1) for (Z)-2-methylbutanal oxime, the precursor to lotaustralin. These differences in substrate turnover may help to account for the observed ratio of 97:3 ratio of linamarin and lotaustralin in cassava (cited in:) Although they may not be endogenous substrates, CYP71E7 can also act on the oximes derived from phenylalanine and tryptophan, though with substantially lower turnover rates (1.3 +/- 0.2 min^-1 and 8.1 ± 0.3 min^-1, respectively). CYP71E7 has a close paralog (94% amino acid similarity) located nearby in the genome. There is evidence that these paralogs are expressed in the same cell types within the leaf petiole as CYP79D1 and CYP79D2, the two upstream genes in the cyanogenic glucoside biosynthesis pathways.
13. 2-methylpropanenitrile + dioxygen + a reduced [NADPH-hemoprotein reductase] => 2-hydroxy-2-methylpropanenitrile + an oxidized [NADPH-hemoprotein reductase] + H2O (EC 1.14.13.-)
   enzyme: 2-methylpropionitrile hydroxylase [Manihot esculenta], encoded by CYP71E7; evidence: PMID 21045121. Note: CYP71E7 is a cytochrome p450 enzyme involved in the formation of two important cyanogenic glucosides, linamarin and lotaustralin in cassava (Manihot esculenta). These cyanogenic compounds are potentially toxic and need to be removed from cassava prior to its consumption by humans. However, careful elimination of these compounds can also reduce the nutritional quality of cassava food products Therefore breeding efforts aimed at reducing the amount of these cyanogenic glucosides in cassava could be beneficial, especially for rural farmers in the Latin America, Africa, and Asia. When expressed in yeast microsomes, CYP71E7 is capable of performing sequential dehydration and C-hydroxylation reactions to convert amino-acid-derived oximes into their respective cyanohydrins. It has the highest rate of turnover (21 +/- 2 min^-1) with the valine-derived oxime, (Z)-2-methylpropanal-oxime, the precursor to linamarin. The level of turnover is somewhat reduced (17 +/- 1 min^-1) for (Z)-2-methylbutanal oxime, the precursor to lotaustralin. These differences in substrate turnover may help to account for the observed ratio of 97:3 ratio of linamarin and lotaustralin in cassava (cited in:) Although they may not be endogenous substrates, CYP71E7 can also act on the oximes derived from phenylalanine and tryptophan, though with substantially lower turnover rates (1.3 +/- 0.2 min^-1 and 8.1 ± 0.3 min^-1, respectively). CYP71E7 has a close paralog (94% amino acid similarity) located nearby in the genome. There is evidence that these paralogs are expressed in the same cell types within the leaf petiole as CYP79D1 and CYP79D2, the two upstream genes in the cyanogenic glucoside biosynthesis pathways.
14. UDP-α-D-glucose + 2-hydroxy-2-methylpropanenitrile => H+ + linamarin + UDP (EC 2.4.1.63)
   enzyme: UDP-glucose:acetone cyanohydrin β-glucosyltransferase [Linum usitatissimum], gene not recorded; inhibited by Mn2+

Genes (6): CYP79D2, CYP79D4, CYP79D3, CYP79D1, CYP71E7, AT5G25130

The pathway described above is: superpathway of linamarin and lotaustralin biosynthesis

Identifier: PWY-5991
Sub-pathways: lotaustralin biosynthesis; linamarin biosynthesis
Expected taxonomic range: Papaveraceae; Linaceae; Fabaceae; Euphorbiaceae; Asteraceae
References: PMID 14751300, 10669009, 5417265, 1727632, 15122013, 10636899

Summary:
Linamarin and lotaustralin are cyanogenic glycosides. Cyanogenic glycosides are β-glycosides of α-hydroxinitriles. They are derived from amino acids, including tyrosine, phenylalanine, valine, leucine, isoleucine, and cyclopentenyl-glycine. Cyanogenic glycosides are involved in seed germination and plant defense. Their hydrolytic product hydrogen cyanide is very toxic. Over-dose eating cyanogenic glycoside-containing plants by animals and humans can be lethal. Cyanogenic glycosides present in more than 2500 plant species, including the economically important plants cassava, sorghum, flax and lotus. Generally, a particular cyanogenic glycoside occurs only in one or two plant families, and conversely, only one or two cyanogenic glycosides are present in a given plant. However, the isoleucine-derived lotaustralin and valine-derived linamarin have a broader distribution in the plant kingdom. They have been reported in five plant families, and co-exist in lotus, flax and cassava. The pathway of lotaustralin biosynthesis is analogous to linamarin biosynthesis
